EC 3.2.1.15, polygalacturonase (SABIO-RK enzyme)
Other names: (1->4)-alpha-D-galacturonan glycanohydrolase; pectin depolymerase; pectinase; endopolygalacturonase; pectolase; pectin hydrolase; pectin polygalacturonase; endo-polygalacturonase; poly-alpha-1,4-galacturonide glycanohydrolase; endogalacturonase; endo-D-galacturonase; poly(1,4-alpha-D-galacturonide) glycanohydrolase
Class: Hydrolases > Glycosidases > Hydrolysing O-glycosyl compounds

Reactions measured:
- H2O + Pectate <-> D-Galacturonate + Pectate
- H2O + Pectate <-> Pectate + 4-(4-Deoxy-beta-D-gluc-4-enuronosyl)-D-galacturonate
- H2O + Pectate <-> Pectate + Digalacturonate
- H2O + Pectate <-> Pectate + Trigalacturonate
- H2O + (1,4-alpha-D-Galacturonosyl)n <-> D-Galacturonate + (1,4-alpha-D-Galacturonosyl)n-1